Luteoliflavan
KEGG compound C12122

[Properties]
* Formula: C15H14O5
* Exact mass: 274.0841
* Mol weight: 274.27

[Classification]
* Lipids > PK  Polyketides > PK12 Flavonoids > PK1202 Flavans, Flavanols and Leucoanthocyanidins

[Cross-references]
* PubChem: 14269
* ChEBI: 29620
* NIKKAJI: J1.968.658B
